Reaction: 2,5-diamino-6-(1-D-ribitylamino)pyrimidin-4(3H)-one 5'-phosphate (MNXM1099) + H(+) (MNXM1) + H2O (WATER) = 5-Amino-6--5-phosphoribitylaminouracil (MNXM1365375) + NH4(+) (MNXM729302)
Mass and charge balanced.
Compounds:
- 2,5-diamino-6-(1-D-ribitylamino)pyrimidin-4(3H)-one 5'-phosphate (MNXM1099; chebi:58890), C9H16N5O8P, charge -2, SMILES NC1=NC(NC[C@H](O)[C@H](O)[C@H](O)COP(=O)([O-])[O-])=C(N)C(=O)N1
- H(+) (MNXM1; mnx:PROTON), H, charge 1, SMILES [H+]
- H2O (WATER; mnx:WATER), H2O, charge 0, SMILES [H]O[H]
- 5-Amino-6--5-phosphoribitylaminouracil (MNXM1365375; seedM:cpd02720), C9H15N4O9P, charge -2, SMILES NC1C(=O)NC(=O)N=C1NC[C@H](O)[C@H](O)[C@H](O)COP(=O)([O-])[O-]
- NH4(+) (MNXM729302; chebi:28938), H4N, charge 1, SMILES [H][N+]([H])([H])[H]

The same reaction in each source database:
- ModelSEED: H2O + H+ + 2,5-diamino-6-ribitylamino-4(3H)-pyrimidinone 5'-phosphate = NH3 + 5-Amino-6--5-phosphoribitylaminouracil
- ModelSEED: H2O + H+ + 2,5-diamino-6-ribitylamino-4(3H)-pyrimidinone 5'-phosphate = 5-Amino-6--5-phosphoribitylaminouracil + NH4+

Names: 2,5-diamino-6-ribitylamino-4(3H)-pyrimidinone 5'-phosphate deaminase; 2,5-diamino-6-(5-phospho-D-ribitylamino)pyrimidin-4(3H)-one 2-aminohydrolase; 2,5-diamino-6-(5-phosphoribitylamino)pyrimidin-4(3H)-one deaminase; DRTPPD; R09377
EC numbers: 3.5.4.-
Source identifiers: ModelSEED rxn10506, ModelSEED rxn16216, ModelSEED rxn46668
MetaNetX MNXR196257
